Relations of Homo sapiens N(1)-acetylspermidinium(2+) in HumanCyc, through Pathway Commons
These relations were computed from reaction records, so a cited paper may support only one of the underlying steps.

N(1)-acetylspermidinium(2+) is produced from N(1),N(12)-diacetylsperminium(2+) [PMID 9359869, 11454677]; N(1)-acetylsperminium(3+).